# geranyl-diphosphate diphosphate-lyase (cyclizing, alpha-terpinene-forming)
KEGG reaction R09970

Equation:
Geranyl diphosphate <=> alpha-Terpinene + Diphosphate

Compounds:
Diphosphate (C00013, H4P2O7)
Geranyl diphosphate (C00341, C10H20O7P2)
alpha-Terpinene (C09898, C10H16)

Substrate-product pairs:
Geranyl diphosphate / alpha-Terpinene (RC02791)

Enzymes:
alpha-terpinene synthase (EC 4.2.3.115)

Cross-references:
RHEA: 32566
